Organism: Pseudomonas aeruginosa PAO1
Location: Outer Membrane
General function: siderophore transport, regulation of iron ion transport
Specific function: sigma factor activity

Gene Ontology
Component: outer membrane; cytosol
Function: sigma factor activity
Process: siderophore transport; regulation of iron ion transport

Protein: ferric-mycobactin receptor, FemA (femA, PA1910); also called ufrA